An enzyme

Reaction:
UDP-N-acetyl-alpha-D-glucosamine + N-acetyl-alpha-D-glucosaminyl-diphosphodolichol = UDP + N-acetyl-beta-D-glucosaminyl-(1->4)-N-acetyl-alpha-D-glucosaminyl-diphosphodolichol

Reactions in KEGG:
UDP-N-acetyl-D-glucosamine + N-Acetyl-D-glucosaminyldiphosphodolichol <=> UDP + N,N'-Chitobiosyldiphosphodolichol (R05970)
UDP-N-acetyl-alpha-D-glucosamine + N-Acetyl-D-glucosaminyldiphosphodolichol <=> UDP + N,N'-Diacetylchitobiosyldiphosphodolichol (R04494)

Substrates:
UDP-N-acetyl-alpha-D-glucosamine; N-acetyl-alpha-D-glucosaminyl-diphosphodolichol

Products:
UDP; N-acetyl-beta-D-glucosaminyl-(1->4)-N-acetyl-alpha-D-glucosaminyl-diphosphodolichol

Pathways:
N-Glycan biosynthesis (map00510)
Various types of N-glycan biosynthesis (map00513)
Metabolic pathways (map01100)

Name of this enzyme: N-acetylglucosaminyldiphosphodolichol N-acetylglucosaminyltransferase
EC 2.4.1.141
Class: Transferases > Glycosyltransferases > Hexosyltransferases
Systematic name: UDP-N-acetyl-alpha-D-glucosamine:N-acetyl-alpha-D-glucosaminyl-diphosphodolichol 4-beta-N-acetyl-D-glucosaminyltransferase (configuration-inverting)
Also called: UDP-GlcNAc:dolichyl-pyrophosphoryl-GlcNAc GlcNAc transferase; uridine diphosphoacetylglucosamine-dolichylacetylglucosamine pyrophosphate acetylglucosaminyltransferase; N,N'-diacetylchitobiosylpyrophosphoryldolichol synthase; UDP-N-acetyl-D-glucosamine:N-acetyl-D-glucosaminyl-diphosphodolichol N-acetyl-D-glucosaminyltransferase

Orthologs:
beta-1,4-N-acetylglucosaminyltransferase (ALG14, K07441): human ALG14; budding yeast ALG14; Arabidopsis AT4G18230
beta-1,4-N-acetylglucosaminyltransferase (ALG13, K07432): human ALG13; budding yeast ALG13; Arabidopsis AT4G16710
beta-1,4-N-acetylglucosaminyltransferase (agl24, K29124)

History:
EC 2.4.1.141 created 1984

References:
Sharma CB et al. Solubilization and characterization of the initial enzymes of the dolichol pathway from yeast. Eur J Biochem 126:319-25 (1982) PMID:6215245
Turco SJ and Heath EC. Glucuronosyl-N-acetylglucosaminyl pyrophosphoryldolichol. Formation in SV40-transformed human lung fibroblasts and biosynthesis in rat lung microsomal preparations. J Biol Chem 252:2918-28 (1977) PMID:192724
